Enzyme: hydroxymethylbilane synthase
EC 2.5.1.61
Class: Transferases > Transferring alkyl or aryl groups, other than methyl groups > Transferring alkyl or aryl groups, other than methyl groups (only sub-subclass identified to date)
Systematic name: porphobilinogen:(4-[2-carboxyethyl]-3-[carboxymethyl]pyrrol-2-yl)methyltransferase (hydrolysing)
Also called: HMB-synthase; porphobilinogen deaminase; pre-uroporphyrinogen synthase; uroporphyrinogen I synthase; uroporphyrinogen I synthetase; uroporphyrinogen synthase; uroporphyrinogen synthetase; porphobilinogen ammonia-lyase (polymerizing); (4-[2-carboxyethyl]-3-[carboxymethyl]pyrrol-2-yl)methyltransferase (hydrolysing)

## Reaction
- 4 porphobilinogen + H2O = hydroxymethylbilane + 4 NH3

## Reactions in KEGG
- 4 Porphobilinogen + H2O <=> Hydroxymethylbilane + 4 Ammonia (R00084)

## Substrates
- porphobilinogen; H2O

## Products
- hydroxymethylbilane; NH3

## Pathways
- Porphyrin metabolism (map00860)
- Metabolic pathways (map01100)
- Biosynthesis of secondary metabolites (map01110)
- Microbial metabolism in diverse environments (map01120)

## Comment
- The enzyme works by stepwise addition of pyrrolylmethyl groups until a hexapyrrole is present at the active centre. The terminal tetrapyrrole is then hydrolysed to yield the product, leaving a cysteine-bound dipyrrole on which assembly continues. In the presence of a second enzyme, EC 4.2.1.75 uroporphyrinogen-III synthase, which is often called cosynthase, the product is cyclized to form uroporphyrinogen-III. If EC 4.2.1.75 is absent, the hydroxymethylbilane cyclizes spontaneously to form uroporphyrinogen I.

## Orthologs
- hydroxymethylbilane synthase (hemC, HMBS, K01749): human HMBS; budding yeast HEM3; Arabidopsis HEMC; E. coli hemC

## History
- EC 2.5.1.61 created 1972 as EC 4.3.1.8, transferred 2003 to EC 2.6.1.61

## References
- Battersby AR et al. Biosynthesis of the pigments of life: formation of the macrocycle. Nature 285:17-21 (1980) PMID:6769048
- Frydman RB and Feinstein G. Studies on porphobilinogen deaminase and uroporphyrinogen 3 cosynthase from human erythrocytes. Biochim Biophys Acta 350:358-73 (1974) PMID:4847568
- Levin EY and Coleman DL. The enzymatic conversion of porphobilinogen to uroporphyrinogen catalyzed by extracts of hematopoietic mouse spleen. J Biol Chem 242:4247-53 (1967) PMID:6061709
- Warren MJ and Jordan PM. Investigation into the nature of substrate binding to the dipyrromethane cofactor of Escherichia coli porphobilinogen deaminase. Biochemistry 27:9020-30 (1988) PMID:3069132
- Miller AD et al. Evidence that the pyrromethane cofactor of hydroxymethylbilane synthase (porphobilinogen deaminase) is bound to the protein through the sulphur atom of cysteine-242. Biochem J 254:915-8 (1988) PMID:3196304
- Battersby AR. Tetrapyrroles: the pigments of life. Nat Prod Rep 17:507-26 (2000) PMID:11152419
